A drug

## Properties
* Formula: C6H12O6
* Exact mass: 180.0634
* Mol weight: 180.16

## Efficacy
* Laxative, Colon cleansing

The drug described above: Levoglucose (USAN/INN)
KEGG drug D09924
Also called: L-Glucose

## Comment
* Colon cleansing before colonoscopy

## Cross-references
* CAS: 921-60-8
* PubChem: 135626661
* PDB-CCD: Z8T[PDBj]
* LigandBox: D09924
